Organism: Francisella tularensis subsp. novicida (strain ATCC 15482 / CCUG 33449 / U112)

Sub-pathway: S-adenosyl-L-methionine from L-methionine
Step 1 of 1: S-adenosylmethionine synthase, gene metK (FTN_1563), UniProt A0Q862, EC 2.5.1.6
  L-methionine + ATP + H2O = S-adenosyl-L-methionine + phosphate + diphosphate [RHEA:21080]
  Cofactors: Mg(2+), K(+)
  Location: Cytoplasm
  Evidence for the pathway: by sequence model

Pathway: S-adenosyl-L-methionine biosynthesis (amino-acid biosynthesis) in Francisella tularensis subsp. novicida (strain ATCC 15482 / CCUG 33449 / U112).
